One subsystem of Koduru2022 - Lactobacillus casei subsp. casei ATCC 393 (BioModels MODEL2210190001), a genome-scale metabolic model of Lacticaseibacillus casei: 8 reactions and 5 genes.

- ATP + Propionate (n-C3:0) <=> ADP + Propanoyl phosphate in the cytoplasm. Propionate kinase (EC 2.7.2.1), encoded by COBRAProtein54 [LBCZ_RS00515].
- Phosphate + Propanoyl-CoA <=> CoA + Propanoyl phosphate in the cytoplasm. Phosphate acetyltransferase (EC 2.3.1.8), encoded by COBRAProtein497 [LBCZ_RS04610].
- 2 Methylbutanoyl CoA + Phosphate => 2 methylbutanoyl p + CoA in the cytoplasm. 2 oxobutanoyl coa phosphotransacetylation, encoded by COBRAProtein497 [LBCZ_RS04610].
- Isovaleryl-CoA + Phosphate => CoA + Isovaleryl phosphate in the cytoplasm. isovaleryl coa phosphotransacetylation, encoded by COBRAProtein497 [LBCZ_RS04610].
- Isobutyryl_CoA + Phosphate => CoA + isobutyryl_phosphate in the cytoplasm. isobutyryl phosphotransacetylase, encoded by COBRAProtein497 [LBCZ_RS04610].
- Propane-1,3-diol + NAD+ <=> 3-Hydroxypropanal + H+ + NADH in the cytoplasm. 1,3-propanediol dehydrogenase (EC 1.1.1.202), encoded by COBRAProtein586 [LBCZ_RS09825].
- ATP + CoA + Propionate (n-C3:0) => AMP + Propanoyl-CoA + Diphosphate in the cytoplasm. acetyl-CoA synthase (propionate) (EC 6.2.1.1), encoded by COBRAProtein575 [LBCZ_RS11265].
- 2-Oxobutanoate + CoA <=> Formate + Propanoyl-CoA in the cytoplasm. propanoyl CoA formate C propanoyltransferase (EC 2.3.1, 2.3.1.54), encoded by COBRAProtein442 [LBCZ_RS06590].

Genes: COBRAProtein54, COBRAProtein497, COBRAProtein586, COBRAProtein575, COBRAProtein442

Subsystem: Propanoate metabolism